A KEGG ortholog group

[Pathways]
  Base excision repair (map03410)

[Functional classification]
  KEGG Orthology (KO) > Brite Hierarchies > Protein families: genetic information processing > DNA repair and recombination proteins
  Enzymes > 4. Lyases > 4.2  Carbon-oxygen lyases > 4.2.99  Other carbon-oxygen lyases > 4.2.99.18  DNA-(apurinic or apyrimidinic site) lyase
  DNA repair and recombination proteins > Prokaryotic type > SSBR (single strand breaks repair) > BER (base exicision repair) > DNA glycosylases

The ortholog described above: endonuclease VIII
KEGG ortholog K05522
Symbol: nei
EC: 3.2.2.-, 4.2.99.18

[Genes in model organisms]
  Escherichia coli K-12 MG1655: nei
  Mycobacterium tuberculosis H37Rv: Rv2464c, nei

[Cross-references]
  COG: COG0266
  GO: 0000703 0140078

[References]
  Jiang D et al. Escherichia coli endonuclease VIII: cloning, sequencing, and overexpression of the nei structural gene and characterization of nei and nei nth mutants. J Bacteriol 179:3773-82 (1997) PMID:9171429
  Guo Y et al. The oxidative DNA glycosylases of Mycobacterium tuberculosis exhibit different substrate preferences from their Escherichia coli counterparts. DNA Repair (Amst) 9:177-90 (2010) doi:10.1016/j.dnarep.2009.11.008
